enabled by gstp1 Drer
Organism: Danio rerio
Type: Gene Ontology causal activity model

Activities:
1. glutathione transferase activity, enabled by gstp1.2 [PMID 28621814]

Gene products: gstp1.2